RHEA:48496: 1-(9Z-octadecenoyl)-2-hexadecanoyl-sn-glycerol + UDP-alpha-D-galactose = 1-(9Z-octadecenoyl)-2-hexadecanoyl-3-beta-D-galactosyl-sn-glycerol + UDP + H(+)

Participants:
- 1-(9Z-octadecenoyl)-2-hexadecanoyl-sn-glycerol [1-oleoyl-2-palmitoyl-sn-glycerol]: CHEBI:75447; formula C37H70O5, charge 0; SMILES CCCCCCCC/C=C\CCCCCCCC(=O)OC[C@H](CO)OC(=O)CCCCCCCCCCCCCCC
- UDP-alpha-D-galactose [UDP-α-D-galactose(2−)]: CHEBI:66914; formula C15H22N2O17P2, charge -2; SMILES O=c1ccn([C@@H]2O[C@H](COP(=O)([O-])OP(=O)([O-])O[C@H]3O[C@H](CO)[C@H](O)[C@H](O)[C@H]3O)[C@@H](O)[C@H]2O)c(=O)[nH]1
- 1-(9Z-octadecenoyl)-2-hexadecanoyl-3-beta-D-galactosyl-sn-glycerol [1-(9Z-octadecenoyl)-2-hexadecanoyl-3-β-D-galactosyl-sn-glycerol]: CHEBI:90507; formula C43H80O10, charge 0; SMILES CCCCCCCC/C=C\CCCCCCCC(=O)OC[C@H](CO[C@@H]1O[C@H](CO)[C@H](O)[C@H](O)[C@H]1O)OC(=O)CCCCCCCCCCCCCCC
- UDP [UDP(3−)]: CHEBI:58223; formula C9H11N2O12P2, charge -3; SMILES O=c1ccn([C@@H]2O[C@H](COP(=O)([O-])OP(=O)([O-])[O-])[C@@H](O)[C@H]2O)c(=O)[nH]1
- H(+) [hydron]: CHEBI:15378; formula H, charge 1; SMILES [H+]
Reaction SMILES (left to right): CCCCCCCC/C=C\CCCCCCCC(=O)OC[C@H](CO)OC(=O)CCCCCCCCCCCCCCC.O=C1C=CN([C@@H]2O[C@H](COP(=O)([O-])OP(=O)([O-])O[C@H]3O[C@H](CO)[C@H](O)[C@H](O)[C@H]3O)[C@@H](O)[C@H]2O)C(=O)N1>>CCCCCCCC/C=C\CCCCCCCC(=O)OC[C@H](CO[C@@H]1O[C@H](CO)[C@H](O)[C@H](O)[C@H]1O)OC(=O)CCCCCCCCCCCCCCC.O=C1C=CN([C@@H]2O[C@H](COP(=O)([O-])OP(=O)([O-])[O-])[C@@H](O)[C@H]2O)C(=O)N1.[H+]
Status: approved, chemically balanced.
Gene Ontology function: GO:0046509 1,2-diacylglycerol 3-beta-galactosyltransferase activity
Specific form of: a 1,2-diacyl-sn-glycerol + UDP-alpha-D-galactose = a 1,2-diacyl-3-O-(beta-D-galactosyl)-sn-glycerol + UDP + H(+) (RHEA:14945)

Enzymes curated in Swiss-Prot (3 proteins, 1 organisms):
- Arabidopsis thaliana (Mouse-ear cress): MGD1, Monogalactosyldiacylglycerol synthase 1, chloroplastic (O81770; physiological direction left-to-right; experimental; PMID:11553816); MGD2, Monogalactosyldiacylglycerol synthase 2, chloroplastic (O82730; physiological direction left-to-right; experimental; PMID:11553816); MGD3, Monogalactosyldiacylglycerol synthase 3, chloroplastic (Q9SI93; physiological direction left-to-right; experimental; PMID:11553816)

Literature: PMID:11553816
